Sugarcane responses to S
Metabolome Dynamics of Smutted Sugarcane Reveals Mechanisms Involved in Disease Progression and Whip Emission. Patricia D. C. Schaker, et al. Front Plant Sci. 2017;8:882. PMC5450380, F10

Sugarcane responses to S. scitamineum colonization during disease progression and whip emission. Identified metabolites in GC-MS analysis were incorporated in pathways and each square represent the sampling days after inoculation (5, 65, 100, and 120 DAI). “x” assigned represent significant regulation (p < 0.05), blue squares represent metabolites less accumulated and red represent more accumulated in infected samples. Nuclear compartment represents genes with differential expression in RT-qPCR analysis. Right squares in dotted lines summarize the hypotheses built on metabolomics and previous transcriptomics analysis of sugarcane-smut interaction as discussed in the main text. Smut-infected plants increase energetic demands to feed whip development, along with changes in several sugars, which may involve changes in plant signaling. Hormonal imbalance in infected plants is exemplified by ethylene biosynthesis pathway regulated in both metabolites and gene expression assays. Phenylpropanoid pathway is activated in meristems of infected plants probably through activation of a bifunctional PTAL and Tyr accumulation. Conversely, metabolites and genes related to precursors of plant cell wall are less accumulated in meristem of infected samples, indicating that cell wall loosening occurs to allow whip emission. Whip growth as well as pathogen sporulation may be fed by the starch accumulated in meristems of infected plants.
